docosapentaenoic acid
Azumapecten farreri, Comparative Toxicogenomics Database, MeSH C026219

Effects on cell and tissue processes:
- [sodium arsenate affects fatty acid metabolic process] which results in increased abundance of docosapentaenoic acid, in Gills (PMID 36459772)
- [sodium arsenite affects fatty acid metabolic process] which results in increased abundance of docosapentaenoic acid, in Gills (PMID 36459772)
